Curated chemical-gene interactions, Comparative Toxicogenomics Database
Organism: organism not stated

Interactions in context:
- the compound binds to and results in increased activity of ADRA1A protein (PMID 1685570)

Compound: St 587 (MeSH C030655)
